EBV entry into host cell via BLLF1-CR2 interaction (Human-Epstein-Barr virus)
GO-CAM causal activity model. Organism: Homo sapiens, Human herpesvirus 4 strain B95-8.
Gene products: BLLF1, CR2, IFNA1

Steps, upstream to downstream:
1. cytokine activity, enabled by IFNA1 [direct assay: PMID 1634550]
   input: CR2 [PMID 8386282]
   occurs in: extracellular region [GO_REF:0000033]
   part of: type I interferon-mediated signaling pathway [PMID 30936491]
   removes input for (-) step 2 (BLLF1 receptor ligand activity) [direct assay: PMID 8386282]
2. receptor ligand activity, enabled by BLLF1 [direct assay: PMID 3036369]
   input: CR2 [PMID 3036369]
   occurs in: plasma membrane [PMID 3036369]
   part of: symbiont entry into host cell [PMID 3036369]
   directly positively regulates (+) step 3 (CR2 virus receptor activity) [direct assay: PMID 3036369]
3. virus receptor activity, enabled by CR2 [author statement without traceable support: PMID 2827171]
   occurs in: plasma membrane [PMID 1702139]
   part of: symbiont entry into host cell [PMID 3036369]